# Glycerol-3-phosphate dehydrogenase [NAD+], cytoplasmic (gene GPD1, UniProt Q5EA88, BMDBP00931) (part 32 of 47)

Organism: Bos taurus

## Pathways
De Novo Triacylglycerol Biosynthesis TG(18:4(6Z,9Z,12Z,15Z)/20:2(11Z,14Z)/22:4(7Z,10Z,13Z,16Z)) (SMP0076071); De Novo Triacylglycerol Biosynthesis TG(18:4(6Z,9Z,12Z,15Z)/20:2(11Z,14Z)/22:5(4Z,7Z,10Z,13Z,16Z)) (SMP0076072); De Novo Triacylglycerol Biosynthesis TG(18:4(6Z,9Z,12Z,15Z)/20:2(11Z,14Z)/22:5(7Z,10Z,13Z,16Z,19Z)) (SMP0076073); De Novo Triacylglycerol Biosynthesis TG(18:4(6Z,9Z,12Z,15Z)/20:2(11Z,14Z)/22:6(4Z,7Z,10Z,13Z,16Z,19Z)) (SMP0076074); De Novo Triacylglycerol Biosynthesis TG(18:4(6Z,9Z,12Z,15Z)/20:2(11Z,14Z)/24:0) (SMP0076075); De Novo Triacylglycerol Biosynthesis TG(18:4(6Z,9Z,12Z,15Z)/20:2(11Z,14Z)/24:1(15Z)) (SMP0076076); De Novo Triacylglycerol Biosynthesis TG(18:4(6Z,9Z,12Z,15Z)/20:3(5Z,8Z,11Z)/20:3(5Z,8Z,11Z)) (SMP0076077); De Novo Triacylglycerol Biosynthesis TG(18:4(6Z,9Z,12Z,15Z)/20:3(5Z,8Z,11Z)/20:3(8Z,11Z,14Z)) (SMP0076078); De Novo Triacylglycerol Biosynthesis TG(18:4(6Z,9Z,12Z,15Z)/20:3(5Z,8Z,11Z)/20:4(5Z,8Z,11Z,14Z)) (SMP0076079); De Novo Triacylglycerol Biosynthesis TG(18:4(6Z,9Z,12Z,15Z)/20:3(5Z,8Z,11Z)/20:4(8Z,11Z,14Z,17Z)) (SMP0076080); De Novo Triacylglycerol Biosynthesis TG(18:4(6Z,9Z,12Z,15Z)/20:3(5Z,8Z,11Z)/20:5(5Z,8Z,11Z,14Z,17Z)) (SMP0076081); De Novo Triacylglycerol Biosynthesis TG(18:4(6Z,9Z,12Z,15Z)/20:3(5Z,8Z,11Z)/22:0) (SMP0076082); De Novo Triacylglycerol Biosynthesis TG(18:4(6Z,9Z,12Z,15Z)/20:3(5Z,8Z,11Z)/22:1(13Z)) (SMP0076083); De Novo Triacylglycerol Biosynthesis TG(18:4(6Z,9Z,12Z,15Z)/20:3(5Z,8Z,11Z)/22:2(13Z,16Z)) (SMP0076084); De Novo Triacylglycerol Biosynthesis TG(18:4(6Z,9Z,12Z,15Z)/20:3(5Z,8Z,11Z)/22:4(7Z,10Z,13Z,16Z)) (SMP0076085); De Novo Triacylglycerol Biosynthesis TG(18:4(6Z,9Z,12Z,15Z)/20:3(5Z,8Z,11Z)/22:5(4Z,7Z,10Z,13Z,16Z)) (SMP0076086); De Novo Triacylglycerol Biosynthesis TG(18:4(6Z,9Z,12Z,15Z)/20:3(5Z,8Z,11Z)/22:5(7Z,10Z,13Z,16Z,19Z)) (SMP0076087); De Novo Triacylglycerol Biosynthesis TG(18:4(6Z,9Z,12Z,15Z)/20:3(5Z,8Z,11Z)/22:6(4Z,7Z,10Z,13Z,16Z,19Z)) (SMP0076088); De Novo Triacylglycerol Biosynthesis TG(18:4(6Z,9Z,12Z,15Z)/20:3(5Z,8Z,11Z)/24:0) (SMP0076089); De Novo Triacylglycerol Biosynthesis TG(18:4(6Z,9Z,12Z,15Z)/20:3(5Z,8Z,11Z)/24:1(15Z)) (SMP0076090); De Novo Triacylglycerol Biosynthesis TG(18:4(6Z,9Z,12Z,15Z)/20:3(8Z,11Z,14Z)/20:3(8Z,11Z,14Z)) (SMP0076091); De Novo Triacylglycerol Biosynthesis TG(18:4(6Z,9Z,12Z,15Z)/20:3(8Z,11Z,14Z)/20:4(5Z,8Z,11Z,14Z)) (SMP0076092); De Novo Triacylglycerol Biosynthesis TG(18:4(6Z,9Z,12Z,15Z)/20:3(8Z,11Z,14Z)/20:4(8Z,11Z,14Z,17Z)) (SMP0076093); De Novo Triacylglycerol Biosynthesis TG(18:4(6Z,9Z,12Z,15Z)/20:3(8Z,11Z,14Z)/20:5(5Z,8Z,11Z,14Z,17Z)) (SMP0076094); De Novo Triacylglycerol Biosynthesis TG(18:4(6Z,9Z,12Z,15Z)/20:3(8Z,11Z,14Z)/22:0) (SMP0076095); De Novo Triacylglycerol Biosynthesis TG(18:4(6Z,9Z,12Z,15Z)/20:3(8Z,11Z,14Z)/22:1(13Z)) (SMP0076096); De Novo Triacylglycerol Biosynthesis TG(18:4(6Z,9Z,12Z,15Z)/20:3(8Z,11Z,14Z)/22:2(13Z,16Z)) (SMP0076097); De Novo Triacylglycerol Biosynthesis TG(18:4(6Z,9Z,12Z,15Z)/20:3(8Z,11Z,14Z)/22:4(7Z,10Z,13Z,16Z)) (SMP0076098); De Novo Triacylglycerol Biosynthesis TG(18:4(6Z,9Z,12Z,15Z)/20:3(8Z,11Z,14Z)/22:5(4Z,7Z,10Z,13Z,16Z)) (SMP0076099); De Novo Triacylglycerol Biosynthesis TG(18:4(6Z,9Z,12Z,15Z)/20:3(8Z,11Z,14Z)/22:5(7Z,10Z,13Z,16Z,19Z)) (SMP0076100); De Novo Triacylglycerol Biosynthesis TG(18:4(6Z,9Z,12Z,15Z)/20:3(8Z,11Z,14Z)/22:6(4Z,7Z,10Z,13Z,16Z,19Z)) (SMP0076101); De Novo Triacylglycerol Biosynthesis TG(18:4(6Z,9Z,12Z,15Z)/20:3(8Z,11Z,14Z)/24:0) (SMP0076102); De Novo Triacylglycerol Biosynthesis TG(18:4(6Z,9Z,12Z,15Z)/20:3(8Z,11Z,14Z)/24:1(15Z)) (SMP0076103); De Novo Triacylglycerol Biosynthesis TG(18:4(6Z,9Z,12Z,15Z)/20:4(5Z,8Z,11Z,14Z)/20:4(5Z,8Z,11Z,14Z)) (SMP0076104); De Novo Triacylglycerol Biosynthesis TG(18:4(6Z,9Z,12Z,15Z)/20:4(5Z,8Z,11Z,14Z)/20:4(8Z,11Z,14Z,17Z)) (SMP0076105); De Novo Triacylglycerol Biosynthesis TG(18:4(6Z,9Z,12Z,15Z)/20:4(5Z,8Z,11Z,14Z)/20:5(5Z,8Z,11Z,14Z,17Z)) (SMP0076106); De Novo Triacylglycerol Biosynthesis TG(18:4(6Z,9Z,12Z,15Z)/20:4(5Z,8Z,11Z,14Z)/22:0) (SMP0076107); De Novo Triacylglycerol Biosynthesis TG(18:4(6Z,9Z,12Z,15Z)/20:4(5Z,8Z,11Z,14Z)/22:1(13Z)) (SMP0076108); De Novo Triacylglycerol Biosynthesis TG(18:4(6Z,9Z,12Z,15Z)/20:4(5Z,8Z,11Z,14Z)/22:2(13Z,16Z)) (SMP0076109); De Novo Triacylglycerol Biosynthesis TG(18:4(6Z,9Z,12Z,15Z)/20:4(5Z,8Z,11Z,14Z)/22:4(7Z,10Z,13Z,16Z)) (SMP0076110); De Novo Triacylglycerol Biosynthesis TG(18:4(6Z,9Z,12Z,15Z)/20:4(5Z,8Z,11Z,14Z)/22:5(4Z,7Z,10Z,13Z,16Z)) (SMP0076111); De Novo Triacylglycerol Biosynthesis TG(18:4(6Z,9Z,12Z,15Z)/20:4(5Z,8Z,11Z,14Z)/22:5(7Z,10Z,13Z,16Z,19Z)) (SMP0076112); De Novo Triacylglycerol Biosynthesis TG(18:4(6Z,9Z,12Z,15Z)/20:4(5Z,8Z,11Z,14Z)/22:6(4Z,7Z,10Z,13Z,16Z,19Z)) (SMP0076113); De Novo Triacylglycerol Biosynthesis TG(18:4(6Z,9Z,12Z,15Z)/20:4(5Z,8Z,11Z,14Z)/24:0) (SMP0076114); De Novo Triacylglycerol Biosynthesis TG(18:4(6Z,9Z,12Z,15Z)/20:4(5Z,8Z,11Z,14Z)/24:1(15Z)) (SMP0076115); De Novo Triacylglycerol Biosynthesis TG(18:4(6Z,9Z,12Z,15Z)/20:4(8Z,11Z,14Z,17Z)/20:4(8Z,11Z,14Z,17Z)) (SMP0076116); De Novo Triacylglycerol Biosynthesis TG(18:4(6Z,9Z,12Z,15Z)/20:4(8Z,11Z,14Z,17Z)/20:5(5Z,8Z,11Z,14Z,17Z)) (SMP0076117); De Novo Triacylglycerol Biosynthesis TG(18:4(6Z,9Z,12Z,15Z)/20:4(8Z,11Z,14Z,17Z)/22:0) (SMP0076118); De Novo Triacylglycerol Biosynthesis TG(18:4(6Z,9Z,12Z,15Z)/20:4(8Z,11Z,14Z,17Z)/22:1(13Z)) (SMP0076119); De Novo Triacylglycerol Biosynthesis TG(18:4(6Z,9Z,12Z,15Z)/20:4(8Z,11Z,14Z,17Z)/22:2(13Z,16Z)) (SMP0076120); De Novo Triacylglycerol Biosynthesis TG(18:4(6Z,9Z,12Z,15Z)/20:4(8Z,11Z,14Z,17Z)/22:4(7Z,10Z,13Z,16Z)) (SMP0076121); De Novo Triacylglycerol Biosynthesis TG(18:4(6Z,9Z,12Z,15Z)/20:4(8Z,11Z,14Z,17Z)/22:5(4Z,7Z,10Z,13Z,16Z)) (SMP0076122); De Novo Triacylglycerol Biosynthesis TG(18:4(6Z,9Z,12Z,15Z)/20:4(8Z,11Z,14Z,17Z)/22:5(7Z,10Z,13Z,16Z,19Z)) (SMP0076123); De Novo Triacylglycerol Biosynthesis TG(18:4(6Z,9Z,12Z,15Z)/20:4(8Z,11Z,14Z,17Z)/22:6(4Z,7Z,10Z,13Z,16Z,19Z)) (SMP0076124); De Novo Triacylglycerol Biosynthesis TG(18:4(6Z,9Z,12Z,15Z)/20:4(8Z,11Z,14Z,17Z)/24:0) (SMP0076125); De Novo Triacylglycerol Biosynthesis TG(18:4(6Z,9Z,12Z,15Z)/20:4(8Z,11Z,14Z,17Z)/24:1(15Z)) (SMP0076126); De Novo Triacylglycerol Biosynthesis TG(18:4(6Z,9Z,12Z,15Z)/20:5(5Z,8Z,11Z,14Z,17Z)/20:5(5Z,8Z,11Z,14Z,17Z)) (SMP0076127); De Novo Triacylglycerol Biosynthesis TG(18:4(6Z,9Z,12Z,15Z)/20:5(5Z,8Z,11Z,14Z,17Z)/22:0) (SMP0076128); De Novo Triacylglycerol Biosynthesis TG(18:4(6Z,9Z,12Z,15Z)/20:5(5Z,8Z,11Z,14Z,17Z)/22:1(13Z)) (SMP0076129); De Novo Triacylglycerol Biosynthesis TG(18:4(6Z,9Z,12Z,15Z)/20:5(5Z,8Z,11Z,14Z,17Z)/22:2(13Z,16Z)) (SMP0076130); De Novo Triacylglycerol Biosynthesis TG(18:4(6Z,9Z,12Z,15Z)/20:5(5Z,8Z,11Z,14Z,17Z)/22:4(7Z,10Z,13Z,16Z)) (SMP0076131); De Novo Triacylglycerol Biosynthesis TG(18:4(6Z,9Z,12Z,15Z)/20:5(5Z,8Z,11Z,14Z,17Z)/22:5(4Z,7Z,10Z,13Z,16Z)) (SMP0076132); De Novo Triacylglycerol Biosynthesis TG(18:4(6Z,9Z,12Z,15Z)/20:5(5Z,8Z,11Z,14Z,17Z)/22:5(7Z,10Z,13Z,16Z,19Z)) (SMP0076133); De Novo Triacylglycerol Biosynthesis TG(18:4(6Z,9Z,12Z,15Z)/20:5(5Z,8Z,11Z,14Z,17Z)/22:6(4Z,7Z,10Z,13Z,16Z,19Z)) (SMP0076134); De Novo Triacylglycerol Biosynthesis TG(18:4(6Z,9Z,12Z,15Z)/20:5(5Z,8Z,11Z,14Z,17Z)/24:0) (SMP0076135); De Novo Triacylglycerol Biosynthesis TG(18:4(6Z,9Z,12Z,15Z)/20:5(5Z,8Z,11Z,14Z,17Z)/24:1(15Z)) (SMP0076136); De Novo Triacylglycerol Biosynthesis TG(18:4(6Z,9Z,12Z,15Z)/22:0/22:0) (SMP0076137); De Novo Triacylglycerol Biosynthesis TG(18:4(6Z,9Z,12Z,15Z)/22:0/22:1(13Z)) (SMP0076138); De Novo Triacylglycerol Biosynthesis TG(18:4(6Z,9Z,12Z,15Z)/22:0/22:2(13Z,16Z)) (SMP0076139); De Novo Triacylglycerol Biosynthesis TG(18:4(6Z,9Z,12Z,15Z)/22:0/22:4(7Z,10Z,13Z,16Z)) (SMP0076140); De Novo Triacylglycerol Biosynthesis TG(18:4(6Z,9Z,12Z,15Z)/22:0/22:5(4Z,7Z,10Z,13Z,16Z)) (SMP0076141); De Novo Triacylglycerol Biosynthesis TG(18:4(6Z,9Z,12Z,15Z)/22:0/22:5(7Z,10Z,13Z,16Z,19Z)) (SMP0076142); De Novo Triacylglycerol Biosynthesis TG(18:4(6Z,9Z,12Z,15Z)/22:0/22:6(4Z,7Z,10Z,13Z,16Z,19Z)) (SMP0076143); De Novo Triacylglycerol Biosynthesis TG(18:4(6Z,9Z,12Z,15Z)/22:0/24:0) (SMP0076144); De Novo Triacylglycerol Biosynthesis TG(18:4(6Z,9Z,12Z,15Z)/22:0/24:1(15Z)) (SMP0076145); De Novo Triacylglycerol Biosynthesis TG(18:4(6Z,9Z,12Z,15Z)/22:1(13Z)/22:1(13Z)) (SMP0076146); De Novo Triacylglycerol Biosynthesis TG(18:4(6Z,9Z,12Z,15Z)/22:1(13Z)/22:2(13Z,16Z)) (SMP0076147); De Novo Triacylglycerol Biosynthesis TG(18:4(6Z,9Z,12Z,15Z)/22:1(13Z)/22:4(7Z,10Z,13Z,16Z)) (SMP0076148); De Novo Triacylglycerol Biosynthesis TG(18:4(6Z,9Z,12Z,15Z)/22:1(13Z)/22:5(4Z,7Z,10Z,13Z,16Z)) (SMP0076149); De Novo Triacylglycerol Biosynthesis TG(18:4(6Z,9Z,12Z,15Z)/22:1(13Z)/22:5(7Z,10Z,13Z,16Z,19Z)) (SMP0076150); De Novo Triacylglycerol Biosynthesis TG(18:4(6Z,9Z,12Z,15Z)/22:1(13Z)/22:6(4Z,7Z,10Z,13Z,16Z,19Z)) (SMP0076151); De Novo Triacylglycerol Biosynthesis TG(18:4(6Z,9Z,12Z,15Z)/22:1(13Z)/24:0) (SMP0076152); De Novo Triacylglycerol Biosynthesis TG(18:4(6Z,9Z,12Z,15Z)/22:1(13Z)/24:1(15Z)) (SMP0076153); De Novo Triacylglycerol Biosynthesis TG(18:4(6Z,9Z,12Z,15Z)/22:2(13Z,16Z)/22:2(13Z,16Z)) (SMP0076154); De Novo Triacylglycerol Biosynthesis TG(18:4(6Z,9Z,12Z,15Z)/22:2(13Z,16Z)/22:4(7Z,10Z,13Z,16Z)) (SMP0076155); De Novo Triacylglycerol Biosynthesis TG(18:4(6Z,9Z,12Z,15Z)/22:2(13Z,16Z)/22:5(4Z,7Z,10Z,13Z,16Z)) (SMP0076156); De Novo Triacylglycerol Biosynthesis TG(18:4(6Z,9Z,12Z,15Z)/22:2(13Z,16Z)/22:5(7Z,10Z,13Z,16Z,19Z)) (SMP0076157); De Novo Triacylglycerol Biosynthesis TG(18:4(6Z,9Z,12Z,15Z)/22:2(13Z,16Z)/22:6(4Z,7Z,10Z,13Z,16Z,19Z)) (SMP0076158); De Novo Triacylglycerol Biosynthesis TG(18:4(6Z,9Z,12Z,15Z)/22:2(13Z,16Z)/24:0) (SMP0076159); De Novo Triacylglycerol Biosynthesis TG(18:4(6Z,9Z,12Z,15Z)/22:2(13Z,16Z)/24:1(15Z)) (SMP0076160); De Novo Triacylglycerol Biosynthesis TG(18:4(6Z,9Z,12Z,15Z)/22:4(7Z,10Z,13Z,16Z)/22:4(7Z,10Z,13Z,16Z)) (SMP0076161); De Novo Triacylglycerol Biosynthesis TG(18:4(6Z,9Z,12Z,15Z)/22:4(7Z,10Z,13Z,16Z)/22:5(4Z,7Z,10Z,13Z,16Z)) (SMP0076162); De Novo Triacylglycerol Biosynthesis TG(18:4(6Z,9Z,12Z,15Z)/22:4(7Z,10Z,13Z,16Z)/22:5(7Z,10Z,13Z,16Z,19Z)) (SMP0076163); De Novo Triacylglycerol Biosynthesis TG(18:4(6Z,9Z,12Z,15Z)/22:4(7Z,10Z,13Z,16Z)/22:6(4Z,7Z,10Z,13Z,16Z,19Z)) (SMP0076164); De Novo Triacylglycerol Biosynthesis TG(18:4(6Z,9Z,12Z,15Z)/22:4(7Z,10Z,13Z,16Z)/24:0) (SMP0076165); De Novo Triacylglycerol Biosynthesis TG(18:4(6Z,9Z,12Z,15Z)/22:4(7Z,10Z,13Z,16Z)/24:1(15Z)) (SMP0076166); De Novo Triacylglycerol Biosynthesis TG(18:4(6Z,9Z,12Z,15Z)/22:5(4Z,7Z,10Z,13Z,16Z)/22:5(4Z,7Z,10Z,13Z,16Z)) (SMP0076167); De Novo Triacylglycerol Biosynthesis TG(18:4(6Z,9Z,12Z,15Z)/22:5(4Z,7Z,10Z,13Z,16Z)/22:5(7Z,10Z,13Z,16Z,19Z)) (SMP0076168); De Novo Triacylglycerol Biosynthesis TG(18:4(6Z,9Z,12Z,15Z)/22:5(4Z,7Z,10Z,13Z,16Z)/22:6(4Z,7Z,10Z,13Z,16Z,19Z)) (SMP0076169); De Novo Triacylglycerol Biosynthesis TG(18:4(6Z,9Z,12Z,15Z)/22:5(4Z,7Z,10Z,13Z,16Z)/24:0) (SMP0076170); De Novo Triacylglycerol Biosynthesis TG(18:4(6Z,9Z,12Z,15Z)/22:5(4Z,7Z,10Z,13Z,16Z)/24:1(15Z)) (SMP0076171); De Novo Triacylglycerol Biosynthesis TG(18:4(6Z,9Z,12Z,15Z)/22:5(7Z,10Z,13Z,16Z,19Z)/22:5(7Z,10Z,13Z,16Z,19Z)) (SMP0076172); De Novo Triacylglycerol Biosynthesis TG(18:4(6Z,9Z,12Z,15Z)/22:5(7Z,10Z,13Z,16Z,19Z)/22:6(4Z,7Z,10Z,13Z,16Z,19Z)) (SMP0076173); De Novo Triacylglycerol Biosynthesis TG(18:4(6Z,9Z,12Z,15Z)/22:5(7Z,10Z,13Z,16Z,19Z)/24:0) (SMP0076174); De Novo Triacylglycerol Biosynthesis TG(18:4(6Z,9Z,12Z,15Z)/22:5(7Z,10Z,13Z,16Z,19Z)/24:1(15Z)) (SMP0076175); De Novo Triacylglycerol Biosynthesis TG(18:4(6Z,9Z,12Z,15Z)/22:6(4Z,7Z,10Z,13Z,16Z,19Z)/22:6(4Z,7Z,10Z,13Z,16Z,19Z)) (SMP0076176); De Novo Triacylglycerol Biosynthesis TG(18:4(6Z,9Z,12Z,15Z)/22:6(4Z,7Z,10Z,13Z,16Z,19Z)/24:0) (SMP0076177); De Novo Triacylglycerol Biosynthesis TG(18:4(6Z,9Z,12Z,15Z)/22:6(4Z,7Z,10Z,13Z,16Z,19Z)/24:1(15Z)) (SMP0076178); De Novo Triacylglycerol Biosynthesis TG(18:4(6Z,9Z,12Z,15Z)/24:0/24:0) (SMP0076179); De Novo Triacylglycerol Biosynthesis TG(18:4(6Z,9Z,12Z,15Z)/24:0/24:1(15Z)) (SMP0076180); De Novo Triacylglycerol Biosynthesis TG(18:4(6Z,9Z,12Z,15Z)/24:1(15Z)/24:1(15Z)) (SMP0076181); De Novo Triacylglycerol Biosynthesis TG(19:0/19:0/20:0) (SMP0108262); De Novo Triacylglycerol Biosynthesis TG(19:0/19:0/21:0) (SMP0108257); De Novo Triacylglycerol Biosynthesis TG(19:0/19:0/22:0) (SMP0108278); De Novo Triacylglycerol Biosynthesis TG(19:0/19:0/a-21:0) (SMP0108922); De Novo Triacylglycerol Biosynthesis TG(19:0/19:0/a-25:0) (SMP0108923); De Novo Triacylglycerol Biosynthesis TG(19:0/19:0/i-21:0) (SMP0108924); De Novo Triacylglycerol Biosynthesis TG(19:0/19:0/i-22:0) (SMP0108925); De Novo Triacylglycerol Biosynthesis TG(19:0/19:0/i-24:0) (SMP0108926); De Novo Triacylglycerol Biosynthesis TG(19:0/20:0/21:0) (SMP0108277); De Novo Triacylglycerol Biosynthesis TG(19:0/20:0/22:0) (SMP0108311); De Novo Triacylglycerol Biosynthesis TG(19:0/20:0/a-21:0) (SMP0108927); De Novo Triacylglycerol Biosynthesis TG(19:0/20:0/a-25:0) (SMP0108928); De Novo Triacylglycerol Biosynthesis TG(19:0/20:0/i-19:0) (SMP0108929); De Novo Triacylglycerol Biosynthesis TG(19:0/20:0/i-20:0) (SMP0108930); De Novo Triacylglycerol Biosynthesis TG(19:0/20:0/i-21:0) (SMP0108931); De Novo Triacylglycerol Biosynthesis TG(19:0/20:0/i-22:0) (SMP0108932); De Novo Triacylglycerol Biosynthesis TG(19:0/20:0/i-24:0) (SMP0108933); De Novo Triacylglycerol Biosynthesis TG(19:0/21:0/10:0) (SMP0108328); De Novo Triacylglycerol Biosynthesis TG(19:0/21:0/12:0) (SMP0108244); De Novo Triacylglycerol Biosynthesis TG(19:0/21:0/13:0) (SMP0108317); De Novo Triacylglycerol Biosynthesis TG(19:0/21:0/14:0) (SMP0108266); De Novo Triacylglycerol Biosynthesis TG(19:0/21:0/15:0) (SMP0108275); De Novo Triacylglycerol Biosynthesis TG(19:0/21:0/16:0) (SMP0108332); De Novo Triacylglycerol Biosynthesis TG(19:0/21:0/17:0) (SMP0108292); De Novo Triacylglycerol Biosynthesis TG(19:0/21:0/18:0) (SMP0108327); De Novo Triacylglycerol Biosynthesis TG(19:0/21:0/21:0) (SMP0108305); De Novo Triacylglycerol Biosynthesis TG(19:0/21:0/22:0) (SMP0108316); De Novo Triacylglycerol Biosynthesis TG(19:0/21:0/8:0) (SMP0108301); De Novo Triacylglycerol Biosynthesis TG(19:0/21:0/a-13:0) (SMP0108934); De Novo Triacylglycerol Biosynthesis TG(19:0/21:0/a-15:0) (SMP0108935); De Novo Triacylglycerol Biosynthesis TG(19:0/21:0/a-17:0) (SMP0108936); De Novo Triacylglycerol Biosynthesis TG(19:0/21:0/a-21:0) (SMP0108937); De Novo Triacylglycerol Biosynthesis TG(19:0/21:0/a-25:0) (SMP0108938); De Novo Triacylglycerol Biosynthesis TG(19:0/21:0/i-12:0) (SMP0108939); De Novo Triacylglycerol Biosynthesis TG(19:0/21:0/i-13:0) (SMP0108940); De Novo Triacylglycerol Biosynthesis TG(19:0/21:0/i-14:0) (SMP0108941); De Novo Triacylglycerol Biosynthesis TG(19:0/21:0/i-15:0) (SMP0108942); De Novo Triacylglycerol Biosynthesis TG(19:0/21:0/i-16:0) (SMP0108943); De Novo Triacylglycerol Biosynthesis TG(19:0/21:0/i-17:0) (SMP0108944); De Novo Triacylglycerol Biosynthesis TG(19:0/21:0/i-18:0) (SMP0108945); De Novo Triacylglycerol Biosynthesis TG(19:0/21:0/i-19:0) (SMP0108946); De Novo Triacylglycerol Biosynthesis TG(19:0/21:0/i-20:0) (SMP0108947); De Novo Triacylglycerol Biosynthesis TG(19:0/21:0/i-21:0) (SMP0108948); De Novo Triacylglycerol Biosynthesis TG(19:0/21:0/i-22:0) (SMP0108949); De Novo Triacylglycerol Biosynthesis TG(19:0/21:0/i-24:0) (SMP0108950); De Novo Triacylglycerol Biosynthesis TG(19:0/22:0/10:0) (SMP0108279); De Novo Triacylglycerol Biosynthesis TG(19:0/22:0/12:0) (SMP0108261); De Novo Triacylglycerol Biosynthesis TG(19:0/22:0/13:0) (SMP0108286); De Novo Triacylglycerol Biosynthesis TG(19:0/22:0/14:0) (SMP0108255); De Novo Triacylglycerol Biosynthesis TG(19:0/22:0/15:0) (SMP0108252); De Novo Triacylglycerol Biosynthesis TG(19:0/22:0/16:0) (SMP0108299); De Novo Triacylglycerol Biosynthesis TG(19:0/22:0/17:0) (SMP0108308); De Novo Triacylglycerol Biosynthesis TG(19:0/22:0/18:0) (SMP0108282); De Novo Triacylglycerol Biosynthesis TG(19:0/22:0/22:0) (SMP0108265); De Novo Triacylglycerol Biosynthesis TG(19:0/22:0/8:0) (SMP0108319); De Novo Triacylglycerol Biosynthesis TG(19:0/22:0/a-13:0) (SMP0108951); De Novo Triacylglycerol Biosynthesis TG(19:0/22:0/a-15:0) (SMP0108952); De Novo Triacylglycerol Biosynthesis TG(19:0/22:0/a-17:0) (SMP0108953); De Novo Triacylglycerol Biosynthesis TG(19:0/22:0/a-21:0) (SMP0108954); De Novo Triacylglycerol Biosynthesis TG(19:0/22:0/a-25:0) (SMP0108955); De Novo Triacylglycerol Biosynthesis TG(19:0/22:0/i-12:0) (SMP0108956); De Novo Triacylglycerol Biosynthesis TG(19:0/22:0/i-13:0) (SMP0108957); De Novo Triacylglycerol Biosynthesis TG(19:0/22:0/i-14:0) (SMP0108958); De Novo Triacylglycerol Biosynthesis TG(19:0/22:0/i-15:0) (SMP0108959); De Novo Triacylglycerol Biosynthesis TG(19:0/22:0/i-16:0) (SMP0108960); De Novo Triacylglycerol Biosynthesis TG(19:0/22:0/i-17:0) (SMP0108961); De Novo Triacylglycerol Biosynthesis TG(19:0/22:0/i-18:0) (SMP0108962); De Novo Triacylglycerol Biosynthesis TG(19:0/22:0/i-19:0) (SMP0108963); De Novo Triacylglycerol Biosynthesis TG(19:0/22:0/i-20:0) (SMP0108964); De Novo Triacylglycerol Biosynthesis TG(19:0/22:0/i-21:0) (SMP0108965); De Novo Triacylglycerol Biosynthesis TG(19:0/22:0/i-22:0) (SMP0108966); De Novo Triacylglycerol Biosynthesis TG(19:0/22:0/i-24:0) (SMP0108967); De Novo Triacylglycerol Biosynthesis TG(19:0/a-21:0/12:0) (SMP0108968); De Novo Triacylglycerol Biosynthesis TG(19:0/a-21:0/13:0) (SMP0108969); De Novo Triacylglycerol Biosynthesis TG(19:0/a-21:0/14:0) (SMP0108970); De Novo Triacylglycerol Biosynthesis TG(19:0/a-21:0/15:0) (SMP0108971); De Novo Triacylglycerol Biosynthesis TG(19:0/a-21:0/16:0) (SMP0108972); De Novo Triacylglycerol Biosynthesis TG(19:0/a-21:0/17:0) (SMP0108973); De Novo Triacylglycerol Biosynthesis TG(19:0/a-21:0/18:0) (SMP0108974); De Novo Triacylglycerol Biosynthesis TG(19:0/a-21:0/8:0) (SMP0108975); De Novo Triacylglycerol Biosynthesis TG(19:0/a-21:0/a-13:0) (SMP0108976); De Novo Triacylglycerol Biosynthesis TG(19:0/a-21:0/a-15:0) (SMP0108977); De Novo Triacylglycerol Biosynthesis TG(19:0/a-21:0/a-17:0) (SMP0108978); De Novo Triacylglycerol Biosynthesis TG(19:0/a-21:0/a-21:0) (SMP0108979); De Novo Triacylglycerol Biosynthesis TG(19:0/a-21:0/a-25:0) (SMP0108980); De Novo Triacylglycerol Biosynthesis TG(19:0/a-21:0/i-12:0) (SMP0108981); De Novo Triacylglycerol Biosynthesis TG(19:0/a-21:0/i-13:0) (SMP0108982); De Novo Triacylglycerol Biosynthesis TG(19:0/a-21:0/i-14:0) (SMP0108983); De Novo Triacylglycerol Biosynthesis TG(19:0/a-21:0/i-15:0) (SMP0108984); De Novo Triacylglycerol Biosynthesis TG(19:0/a-21:0/i-16:0) (SMP0108985); De Novo Triacylglycerol Biosynthesis TG(19:0/a-21:0/i-17:0) (SMP0108986); De Novo Triacylglycerol Biosynthesis TG(19:0/a-21:0/i-18:0) (SMP0108987); De Novo Triacylglycerol Biosynthesis TG(19:0/a-21:0/i-19:0) (SMP0108988); De Novo Triacylglycerol Biosynthesis TG(19:0/a-21:0/i-20:0) (SMP0108989); De Novo Triacylglycerol Biosynthesis TG(19:0/a-21:0/i-21:0) (SMP0108990); De Novo Triacylglycerol Biosynthesis TG(19:0/a-21:0/i-22:0) (SMP0108991); De Novo Triacylglycerol Biosynthesis TG(19:0/a-21:0/i-24:0) (SMP0108992); De Novo Triacylglycerol Biosynthesis TG(19:0/a-25:0/12:0) (SMP0108993); De Novo Triacylglycerol Biosynthesis TG(19:0/a-25:0/13:0) (SMP0108994); De Novo Triacylglycerol Biosynthesis TG(19:0/a-25:0/14:0) (SMP0108995); De Novo Triacylglycerol Biosynthesis TG(19:0/a-25:0/15:0) (SMP0108996); De Novo Triacylglycerol Biosynthesis TG(19:0/a-25:0/16:0) (SMP0108997); De Novo Triacylglycerol Biosynthesis TG(19:0/a-25:0/17:0) (SMP0108998); De Novo Triacylglycerol Biosynthesis TG(19:0/a-25:0/18:0) (SMP0108999); De Novo Triacylglycerol Biosynthesis TG(19:0/a-25:0/8:0) (SMP0109000); De Novo Triacylglycerol Biosynthesis TG(19:0/a-25:0/a-13:0) (SMP0109001); De Novo Triacylglycerol Biosynthesis TG(19:0/a-25:0/a-15:0) (SMP0109002); De Novo Triacylglycerol Biosynthesis TG(19:0/a-25:0/a-17:0) (SMP0109003); De Novo Triacylglycerol Biosynthesis TG(19:0/a-25:0/a-25:0) (SMP0109004); De Novo Triacylglycerol Biosynthesis TG(19:0/a-25:0/i-12:0) (SMP0109005); De Novo Triacylglycerol Biosynthesis TG(19:0/a-25:0/i-13:0) (SMP0109006); De Novo Triacylglycerol Biosynthesis TG(19:0/a-25:0/i-14:0) (SMP0109007); De Novo Triacylglycerol Biosynthesis TG(19:0/a-25:0/i-15:0) (SMP0109008); De Novo Triacylglycerol Biosynthesis TG(19:0/a-25:0/i-16:0) (SMP0109009); De Novo Triacylglycerol Biosynthesis TG(19:0/a-25:0/i-17:0) (SMP0109010); De Novo Triacylglycerol Biosynthesis TG(19:0/a-25:0/i-18:0) (SMP0109011); De Novo Triacylglycerol Biosynthesis TG(19:0/a-25:0/i-19:0) (SMP0109012); De Novo Triacylglycerol Biosynthesis TG(19:0/a-25:0/i-20:0) (SMP0109013); De Novo Triacylglycerol Biosynthesis TG(19:0/a-25:0/i-21:0) (SMP0109014); De Novo Triacylglycerol Biosynthesis TG(19:0/a-25:0/i-22:0) (SMP0109015); De Novo Triacylglycerol Biosynthesis TG(19:0/a-25:0/i-24:0) (SMP0109016); De Novo Triacylglycerol Biosynthesis TG(19:0/i-20:0/i-20:0) (SMP0109017); De Novo Triacylglycerol Biosynthesis TG(19:0/i-20:0/i-21:0) (SMP0109018); De Novo Triacylglycerol Biosynthesis TG(19:0/i-20:0/i-22:0) (SMP0109019); De Novo Triacylglycerol Biosynthesis TG(19:0/i-20:0/i-24:0) (SMP0109020); De Novo Triacylglycerol Biosynthesis TG(19:0/i-21:0/12:0) (SMP0109021); De Novo Triacylglycerol Biosynthesis TG(19:0/i-21:0/13:0) (SMP0109022); De Novo Triacylglycerol Biosynthesis TG(19:0/i-21:0/14:0) (SMP0109023); De Novo Triacylglycerol Biosynthesis TG(19:0/i-21:0/15:0) (SMP0109024)